# γ-Glutamyltransferase
Class: enzyme
Family: Leukotriene and lipoxin metabolism
Genes: human GGCT; mouse Ggct; rat Ggct

Ligands:
- GGsTop (inhibitor, inhibition; pKi 3.8; human; PMID 17260973)
- acivicin (inhibitor, inhibition; pIC50 6.2; human; PMID 6102405)